ADY4 (SGD:S000004217)
GO-CAM causal activity model. Organism: Saccharomyces cerevisiae S288C.

Annotated activities:
- ADY4 acts in ascospore formation [mutant phenotype: PMID 11470404]
- ADY4 has structural molecule activity [mutant phenotype: PMID 12796288]
Other statements:
- ADY4 (located in meiotic spindle pole body) [mutant phenotype: PMID 12796288]